Caption: Model of flow-induced signal transduction events. Shear force induces signaling events that are orchestrated by the cAMP–PKA–CREB pathway to produce PGE2, adenosine, and BMP, which drive HSC production.
Paper: Going with the flow: How shear stress signals the emergence of adult hematopoiesis. David Traver. J Exp Med. 2015 May 4;212(5):600-600. PMC4419338
Pathway figure: Going with the flow: How shear stress signals the emergence of adult hematopoiesis
